Nkx2-9 (MGI:MGI:1270158)
Organism: Mus musculus
Type: Gene Ontology causal activity model

Annotated activities:
- Nkx2-9 acts causally upstream of or within negative regulation of epithelial cell proliferation (occurs in bronchiole epithelium) [PMID 17079460]
- Nkx2-9 acts causally upstream of or within negative regulation of epithelial cell proliferation (occurs in bronchus epithelium) [PMID 17079460]
- Nkx2-9 acts causally upstream of or within lung development (results in development of bronchiole epithelium) [PMID 17079460]
- Nkx2-9 acts causally upstream of or within axonogenesis (occurs in spinal accessory motor neuron; occurs in future spinal cord) [PMID 16267219]
- Nkx2-9 acts causally upstream of or within respiratory tube development (results in development of bronchus epithelium) [PMID 17079460]